EC 1.3.1.124, 2,4-dienoyl-CoA reductase [(3E)-enoyl-CoA-producing] (SABIO-RK enzyme)
Class: Oxidoreductases > Acting on the CH-CH group of donors > With NAD(+) or NADP(+) as acceptor

Reactions measured:
- H+ + NADPH + trans-2,trans-4-Hexadienoyl-CoA <-> NADP+ + trans-3-Hexenoyl-CoA
- H+ + NADPH + trans-2,trans-4-Decadienoyl-CoA <-> NADP+ + trans-3-Decenoyl-CoA